Aminoacyl-tRNA biosynthesis (SABIO-RK pathway)

1. ATP + L-Asparagine + tRNA(Asn) <-> Diphosphate + AMP + L-Asparaginyl-tRNA(Asn)
2. ATP + L-Aspartate + tRNA(Asn) <-> Diphosphate + AMP + L-Aspartyl-tRNA(Asn)
   aspartate---tRNAAsn ligase (EC 6.1.1.23): Chlamydia trachomatis aspS (O84546)
   aspartate---tRNA ligase (EC 6.1.1.12): Thermus thermophilus
3. ATP + L-Cysteine + tRNA(Cys) <-> Diphosphate + AMP + L-Cysteinyl-tRNA(Cys)
   cysteine---tRNA ligase (EC 6.1.1.16): Astragalus bisulcatus; Astragalus crotalariae; Astragalus lentiginosus; Astragalus racemosus; Escherichia coli cysS (P21888), cysS (Q8FK44), cysS (Q8XCT9); Phaseolus aureus
   proline---tRNA ligase (EC 6.1.1.15): Aquifex aeolicus proS (O66690); Borrelia burgdorferi proS (O51363); Clostridium sticklandii proS (Q9L4Q8); Cytophaga hutchinsonii proS (Q11Q45); Deinococcus radiodurans proS (Q9RUW4); Escherichia coli proS (P16659); Magnetospirillum magnetotacticum; Methanocaldococcus jannaschii proS (Q58635); Methanothermobacter thermautotrophicus proS (O26708); Novosphingobium aromaticivorans proS (Q2G6Y3); Rhodopseudomonas palustris proS (Q6N5P6); Saccharomyces cerevisiae YHR020W (P38708), AIM10 (P39965); Thermus thermophilus proS (Q5SM28)
   inhibitors (-): D-Cysteine; O-Acetyl-L-serine; Reduced glutathione; Sulfide
   cofactors: Mg2+
4. ATP + L-Glutamate + tRNA(Gln) <-> Diphosphate + AMP + L-Glutamyl-tRNA(Gln)
   glutamate---tRNAGln ligase (EC 6.1.1.24): Bacillus subtilis gltX (P22250)
   glutamate---tRNA ligase (EC 6.1.1.17): Thermosynechococcus elongatus
   activators (+): Regulatory factor beta
5. ATP + L-Glutamate + tRNA(Glu) <-> Diphosphate + AMP + L-Glutamyl-tRNA(Glu)
   glutamate---tRNA ligase (EC 6.1.1.17): Bacillus subtilis gltX (P22250); Escherichia coli glnS (P00962), gltX (P04805); Saccharomyces cerevisiae GUS1 (P46655), MSE1 (P48525); Thermosynechococcus elongatus gltX (Q8DLI5); Thermus thermophilus gltX (P27000)
   Ligases forming aminoacyl-tRNA and related compounds (EC 6.1.1): Escherichia coli
   activators (+): Regulatory factor beta
   inhibitors (-): Glutamol-AMP
   cofactors: Zn2+
6. ATP + L-Glutamine + tRNA(Gln) <-> Diphosphate + AMP + L-Glutaminyl-tRNA(Gln)
   glutamine---tRNA ligase (EC 6.1.1.18): Escherichia coli glnS (P00962)
7. ATP + L-Tyrosine + tRNA(Tyr) <-> Diphosphate + AMP + L-Tyrosyl-tRNA(Tyr)
   tyrosine---tRNA ligase (EC 6.1.1.1): Acanthamoeba polyphaga mimivirus YARS (Q5UPJ7); Escherichia coli tyrS (P0AGJ9); Methanocaldococcus jannaschii tyrS (Q57834); Thiobacillus ferrooxidans tyrS (P41256)
8. ATP + L-Aspartate + tRNA(Asp) <-> Diphosphate + AMP + L-Aspartyl-tRNA(Asp)
   aspartate---tRNA ligase (EC 6.1.1.12): Escherichia coli aspS (P21889); Lactobacillus plantarum; Saccharomyces cerevisiae DPS1 (P04802), MSD1 (P15179); Thermococcus kodakaraensis aspS (Q52428); Thermus thermophilus aspS2 (Q9LCY8)
   aspartate---tRNAAsn ligase (EC 6.1.1.23): Chlamydia trachomatis aspS (O84546)
9. ATP + L-Leucine + tRNA(Leu) <-> Diphosphate + AMP + L-Leucyl-tRNA(Leu)
   leucine---tRNA ligase (EC 6.1.1.4): Escherichia coli leuS (P07813); Homo sapiens LARS2 (Q15031), LARS1 (Q9P2J5); Methanothermobacter thermautotrophicus proS (O26708), leuS (O27552)
   activators (+): Bovine serum albumin
10. 10-Formyltetrahydrofolate + L-Methionyl-tRNA(Met) <-> 5,6,7,8-Tetrahydrofolate + N-Formylmethionyl-tRNA(fMet)
   methionyl-tRNA formyltransferase (EC 2.1.2.9): Bos taurus MTFMT (O77480); Enterococcus faecalis fmt (Q82ZD8)
   inhibitors (-): tRNA(Met)
11. ATP + L-Histidine + tRNA(His) <-> Diphosphate + AMP + L-Histidyl-tRNA(His)
   histidine---tRNA ligase (EC 6.1.1.21): Escherichia coli hisS (P60906), hisS (P60907), hisS (P60908); Salmonella typhimurium hisS (O52765)
12. ATP + L-Alanine + tRNA(Ala) <-> Diphosphate + AMP + L-Alanyl-tRNA(Ala)
13. ATP + L-Serine + tRNA(Ser) <-> Diphosphate + AMP + L-Seryl-tRNA(Ser)
14. ATP + L-Isoleucine + tRNA(Ile) <-> Diphosphate + AMP + L-Isoleucyl-tRNA(Ile)
   isoleucine---tRNA ligase (EC 6.1.1.5): Bacillus subtilis ileS (Q45477); Escherichia coli ileS (P00956); Pseudomonas fluorescens ileS1 (P18330), ileS2 (Q8L1B1); Staphylococcus aureus
   inhibitors (-): Pseudomonic acid
15. ATP + L-Proline + tRNA(Pro) <-> Diphosphate + AMP + L-Prolyl-tRNA(Pro)
   proline---tRNA ligase (EC 6.1.1.15): Aquifex aeolicus proS (O66690); Borrelia burgdorferi proS (O51363); Clostridium sticklandii proS (Q9L4Q8); Cytophaga hutchinsonii proS (Q11Q45); Deinococcus radiodurans proS (Q9RUW4); Escherichia coli proS (P16659); Magnetospirillum magnetotacticum; Methanocaldococcus jannaschii proS (Q58635); Methanothermobacter thermautotrophicus proS (O26708), leuS (O27552); Novosphingobium aromaticivorans proS (Q2G6Y3); Rhodopseudomonas palustris proS (Q6N5P6); Saccharomyces cerevisiae YHR020W (P38708), AIM10 (P39965); Thermus thermophilus proS (Q5SM28)
   activators (+): Bovine serum albumin
16. ATP + L-Arginine + tRNA(Arg) <-> Diphosphate + AMP + L-Arginyl-tRNA(Arg)
   arginine---tRNA ligase (EC 6.1.1.19): Cricetulus griseus RARS1 (P37880); Escherichia coli argS (P11875); Homo sapiens RARS1 (P54136)
   inhibitors (-): N(omega)-(L-Arginino)succinate
17. ATP + L-Threonine + tRNA(Thr) <-> Diphosphate + AMP + L-Threonyl-tRNA(Thr)
   threonine---tRNA ligase (EC 6.1.1.3): Escherichia coli thrS (P0A8M3), thrS (P0A8M4), thrS (Q8XE27)
18. ATP + L-Methionine + tRNA(Met) <-> Diphosphate + AMP + L-Methionyl-tRNA(Met)
   methionine---tRNA ligase (EC 6.1.1.10): Acanthamoeba polyphaga mimivirus MARS (Q5UR82); Enterococcus faecalis metG (Q837B3)
19. ATP + L-Phenylalanine + tRNA(Phe) <-> Diphosphate + AMP + L-Phenylalanyl-tRNA(Phe)
   phenylalanine---tRNA ligase (EC 6.1.1.20): Bacillus subtilis pheS (P17921), pheT (P17922); Escherichia coli pheT (P07395), pheS (P08312)
   inhibitors (-): Ochratoxine A; Phenyl-thiazolylurea-sulfonamido-tryptamine
20. ATP + L-Tryptophan + tRNA(Trp) <-> Diphosphate + AMP + L-Tryptophanyl-tRNA(Trp)
   tryptophan---tRNA ligase (EC 6.1.1.2): Bacillus subtilis trpS (P21656); Escherichia coli trpS (P00954)
21. ATP + Glycine + tRNA(Gly) <-> Diphosphate + AMP + Glycyl-tRNA(Gly)
   glycine---tRNA ligase (EC 6.1.1.14): Homo sapiens GARS1 (P41250)
22. ATP + L-Lysine + tRNA(Lys) <-> Diphosphate + AMP + L-Lysyl-tRNA(Lys)
   lysine---tRNA ligase (EC 6.1.1.6): Bacillus subtilis lysS (P37477); Cricetulus griseus; Homo sapiens KARS1 (Q15046)
23. ATP + L-Valine + tRNA(Val) <-> Diphosphate + AMP + L-Valyl-tRNA(Val)
   valine---tRNA ligase (EC 6.1.1.9): Escherichia coli valS (P07118); Thermus thermophilus valS (P96142)
   cofactors: Mg2+